L10_leader - Corynebacteriaceae
Corynebacteriaceae, RegPrecise 3

Biological process: Ribosome biogenesis
Regulator family: RF00557
Regulator type: RNA regulatory element
Genomes: Corynebacterium efficiens YS-314 (2 genes); Corynebacterium glutamicum ATCC 13032 (2 genes); Corynebacterium diphtheriae NCTC 13129 (2 genes)

Regulated gene orthologs, most conserved first:
- rplJ (50S ribosomal protein L10): 3 of 3 genomes (CE0493, cg0572, DIP0436)
- rplL (50S ribosomal protein L7/L12): 3 of 3 genomes (CE0494, cg0573, DIP0437)
